Target: QPCTL
Organism: Homo sapiens
Identifier: Q9NXS2
Protein name: Glutaminyl-peptide cyclotransferase-like protein

Regulation collected from pathway and interaction resources:
1. HIF1A (Hypoxia-inducible factor 1-alpha) regulates transcription of QPCTL [HTRIdb; PMID 19828020]

Intercellular roles and location: intracellular, transmembrane